Pathway figure: Upstream mechanisms contributing to mitochondrial dysfunction in Alzheimer’s disease
Paper: Mitochondrial dysfunction in Alzheimer’s disease: connecting pathophysiology with neuroimaging. Jianqin Hu, et al. Front Aging Neurosci. 2026 May 29;18(NA). PMC13260646, F1

Caption: Upstream mechanisms contributing to mitochondrial dysfunction in Alzheimer’s disease. In Alzheimer’s disease (AD), mitochondrial abnormalities involve multidimensional mechanisms, where upstream mechanisms specifically manifest as: in terms of energy metabolism, oxidative phosphorylation (OXPHOS) is significantly impaired, characterized by a decline in adenosine triphosphate (ATP) regeneration capacity and a widespread reduction in the activity of electron transport chain (ETC) complexes. Additionally, 18F-FDG PET confirms a decrease in cerebral metabolic rate of glucose (CMRglc), but this result cannot be directly equated to OXPHOS dysfunction. Moreover, apolipoprotein E4 (ApoE4) impairs energy production by reducing membrane potential and causing mitochondrial fragmentation. Enhanced oxidative stress is a critical factor, with increased iron concentration in the hippocampus of AD patients, which, through the Fenton reaction, produces reactive oxygen species (ROS), inducing lipid peroxidation (e.g., increased levels of MDA, HNE, etc.) and protein carbonylation. Simultaneously, Fe3 + activates calmodulin-dependent phosphatase (CDPP) leading to dephosphorylation of dynamin-related protein 1 (Drp1), resulting in excessive mitochondrial fragmentation. Furthermore, ETC dysfunction causes electron leakage and PINK1/Parkin pathway impairment, further exacerbating the overproduction of ROS. Additionally, electron microscopy (EM) reveals ultrastructural lesions in mitochondria of AD patients, with three-dimensional electron microscopy (3DEM) showing cristae disruption and fragmentation, and serial block-face electron microscopy (SBEM) confirming a reduction in number, shortening in length, and lipid deposition. Kinetically, there is an imbalance in fission-fusion, as well as tau accumulation, activation of OPTN/NDP52 receptors, and impaired mitochondrial protein function leading to defective mitophagy. (created with BioRender.com)
